# Tgfbr1
Organism: Mus musculus
Protein name: TGF-beta receptor type-1

Ligands in cell-cell communication lists:
1. Tgfb1 (Transforming growth factor beta-1 proprotein): listed by Baccin 2020, Cain 2020, CellTalkDB, ConnectomeDB2025, Ding 2016, NicheNet v1, OmniPath ligrecextra, Skelly 2018, Yuzwa 2016; inferred from the human pair; stimulation; Cytokine; secreted ligand; curators' verdict: correct; PMID 10432381, 12809600, 39095854, 40011426, 8235612, 22326956, 7706250, 8047140, 26194464, 11323414, 20207738, 22703233, 7852346, 10187774, 15597342
2. Gdf9 (Growth/differentiation factor 9): listed by Baccin 2020, Cain 2020, CellTalkDB, ConnectomeDB2025, NicheNet v1, OmniPath ligrecextra, Skelly 2018; inferred from the human pair; stimulation; Cytokine; secreted ligand; curators' verdict: not expressed; PMID 14684852, 18633140, 27252362, 14514671
3. Tgfb2 (Transforming growth factor beta-2 proprotein): listed by Baccin 2020, Cain 2020, CellTalkDB, NicheNet v1, OmniPath ligrecextra, Skelly 2018, Yuzwa 2016; stimulation; Cytokine; secreted ligand; curators' verdict: correct; PMID 14996829, 12809600, 11157754, 7608141, 11157750, 22326956, 10187774
4. Tgfb3 (Transforming growth factor beta-3 proprotein): listed by Baccin 2020, Cain 2020, CellTalkDB, ConnectomeDB2025, NicheNet v1, Skelly 2018, Yuzwa 2016; inferred from the human pair; Cytokine; secreted ligand; curators' verdict: correct; PMID 21423151, 10187774, 11850637, 12060054, 12607775
5. Gnb3 (Guanine nucleotide-binding protein G(I)/G(S)/G(T) subunit beta-3): listed by Baccin 2020, Cain 2020, LIANA mouse consensus, OmniPath ligrecextra, Skelly 2018; other ligand; curators' verdict: not expressed; PMID 15761153
6. Cgn (Cingulin): listed by Cain 2020, LIANA mouse consensus, Skelly 2018
7. Gdf11 (Growth/differentiation factor 11): listed by CellTalkDB, ConnectomeDB2025, NicheNet v1; inferred from the human pair; predicted; PMID 27340210, 16845371
8. Mstn (Growth/differentiation factor 8): listed by CellTalkDB, ConnectomeDB2025, NicheNet v1; inferred from the human pair; predicted; PMID 14517293, 19644449, 25641196
9. Bmp15 (Bone morphogenetic protein 15): listed by CellTalkDB, LIANA mouse consensus; PMID 18633140, 23382188
10. Bmp8a (Bone morphogenetic protein 8A): listed by CellTalkDB, LIANA mouse consensus; PMID 28465413
11. Gdf10 (Growth/differentiation factor 10): listed by ConnectomeDB2025, OmniPath ligrecextra; stimulation; PMID 21518866
12. Gdf3 (Growth/differentiation factor 3): listed by CellTalkDB, OmniPath ligrecextra; stimulation; PMID 16368929
13. A0A5F8MPT6: listed by OmniPath ligrecextra; PMID 32196115
14. Bmp10 (Bone morphogenetic protein 10): listed by CellTalkDB; PMID 17068149
15. Ccn2 (CCN family member 2): listed by ConnectomeDB2025; inferred from the human pair; PMID 39095854
16. Cdh5 (Cadherin-5): listed by NicheNet v1; predicted
17. Cripto (Teratocarcinoma-derived growth factor): listed by ConnectomeDB2025; inferred from the human pair; PMID 28126904
18. Efna1 (Ephrin-A1): listed by NicheNet v1; predicted
19. Efna2 (Ephrin-A2): listed by NicheNet v1; predicted
20. Efna3 (Ephrin-A3): listed by NicheNet v1; predicted
21. Efna4 (Ephrin-A4): listed by NicheNet v1; predicted
22. Efna5 (Ephrin-A5): listed by NicheNet v1; predicted
23. F11r (Junctional adhesion molecule A): listed by NicheNet v1; predicted
24. Gdf1 (Embryonic growth/differentiation factor 1): listed by OmniPath ligrecextra; stimulation
25. Gdf15 (Growth/differentiation factor 15): listed by CellTalkDB; PMID 27235139
26. Gdf7 (Growth/differentiation factor 7): listed by OmniPath ligrecextra; stimulation
27. Inhba (Inhibin beta A chain): listed by CellTalkDB; PMID 17192514
28. Nlgn3 (Neuroligin-3): listed by NicheNet v1; predicted
29. Ntn1 (Netrin-1): listed by NicheNet v1; predicted
30. Ntn3 (Netrin-3): listed by NicheNet v1; predicted
31. Ocln (Occludin): listed by NicheNet v1; predicted
32. Psen1 (Presenilin-1): listed by NicheNet v1; predicted
33. Q91YU7: listed by OmniPath ligrecextra; stimulation; PMID 11850637, 12060054, 21423151, 12607775, 10187774, 18243111, 7852346
34. Rps27a (Ubiquitin-ribosomal protein eS31 fusion protein): listed by OmniPath ligrecextra; PMID 15761153
35. Tdgf1: listed by CellTalkDB; PMID 28126904
36. Thbs1 (Thrombospondin-1): listed by ConnectomeDB2025; inferred from the human pair; PMID 39304722
37. Uba52 (Ubiquitin-ribosomal protein eL40 fusion protein): listed by OmniPath ligrecextra; PMID 15761153
38. Ubb (Polyubiquitin-B): listed by OmniPath ligrecextra; PMID 15761153
39. Ubc (Polyubiquitin-C): listed by OmniPath ligrecextra
40. Ubg: listed by Cain 2020